MAGED4B (melanoma antigen family D, 4B)
Signalling relations curated in SPIKE. Organism: Homo sapiens.

- Interacts with: PHYHIP (IP) [PMID 16169070]